# phosphatidylcholine-retinol O-acyltransferase
KEGG ortholog K00678
Symbol: LRAT
EC: 2.3.1.135

Reactions catalysed
Phosphatidylcholine + Retinol <=> 2-Acyl-sn-glycero-3-phosphocholine + Retinyl ester (R08387)
Palmitoylphosphatidylcholine + 11-cis-Retinol <=> 11-cis-Retinyl palmitate + 2-Acyl-sn-glycero-3-phosphocholine (R08389)

Pathways
Retinol metabolism (map00830)
Metabolic pathways (map01100)
Vitamin digestion and absorption (map04977)

Diseases
Leber congenital amaurosis (H00837)

Functional classification
Enzymes > 2. Transferases > 2.3  Acyltransferases > 2.3.1  Transferring groups other than aminoacyl groups > 2.3.1.135  phosphatidylcholine---retinol O-acyltransferase

Genes in model organisms
Homo sapiens (human): LRAT
Mus musculus (house mouse): Lrat
Rattus norvegicus (rat): Lrat
Danio rerio (zebrafish): lrata, lratb, lratb.2, si:dkey-30k22.5

Cross-references
GO: 0047173

References
Ruiz A et al. Molecular and biochemical characterization of lecithin retinol acyltransferase. J Biol Chem 274:3834-41 (1999) PMID:9920938
